Curated chemical-gene interactions, Comparative Toxicogenomics Database
Organism: Salmo salar

Effects on cell and tissue processes:
- [Glyphosate results in decreased regulation of cellular metabolic process] which results in decreased abundance of the compound, in Hepatocytes (PMID 35429611)

Compound: alpha-glycerophosphoric acid (MeSH C029620)
